MNXR162763: Sulfoquinovosyldiacylglycerol synthase(16:1(9Z)/16:1(9Z))

Reaction: UDP (MNXM1102128) + Sulfoquinovosyldiacylglycerol (n-C16 1) (MNXM147312) = UDP-alpha-D-6-sulfoquinovose (MNXM3379) + 1,2-Diacyl-sn-glycerol (dihexadec-9-enoyl, n-C16:1) (MNXM3774)
Not balanced or not checked.
Compounds:
- UDP (MNXM1102128; chebi:58223), C9H11N2O12P2, charge -3, SMILES O=C1C=CN([C@@H]2O[C@H](COP(=O)([O-])OP(=O)([O-])[O-])[C@@H](O)[C@H]2O)C(=O)N1
- Sulfoquinovosyldiacylglycerol (n-C16 1) (MNXM147312; biggM:sqdg161)
- UDP-alpha-D-6-sulfoquinovose (MNXM3379; chebi:60009), C15H21N2O19P2S, charge -3, SMILES O=C1C=CN([C@@H]2O[C@H](COP(=O)([O-])OP(=O)([O-])O[C@H]3O[C@H](CS(=O)(=O)[O-])[C@@H](O)[C@H](O)[C@H]3O)[C@@H](O)[C@H]2O)C(=O)N1
- 1,2-Diacyl-sn-glycerol (dihexadec-9-enoyl, n-C16:1) (MNXM3774; biggM:12dgr161), C35H64O5, charge 0, SMILES CCCCCCC=CCCCCCCCC(=O)OCC(CO)OC(=O)CCCCCCCC=CCCCCCC

The same reaction in each source database:
- BiGG SQDGS_HDE_HDE_h (Sulfoquinovosyldiacylglycerol synthase(16:1(9Z)/16:1(9Z))): H+ + UDP C9H11N2O12P2 + Sulfoquinovosyldiacylglycerol (n-C16 1) = UDP-6-sulfoquinovose + 1,2-Diacyl-sn-glycerol (dihexadec-9-enoyl, n-C16:1)
